Regulated entity: VASP
Type: protein
Organism: Homo sapiens
Identifier: P50552
Protein name: Vasodilator-stimulated phosphoprotein

Curated causal relations that act on it:
- RAPH1 (Ras-associated and pleckstrin homology domains-containing protein 1) up-regulates the activity of VASP by binding.
  Evidence (PMID 20417104; Homo sapiens): Here we show that Lpd is a substrate of Abl kinases and binds to the Abl SH2 domain. Phosphorylation of Lpd positively regulates the interaction between Lpd and Ena/VASP proteins.
- PKA (protein family: PRKACA, PRKACG, PRKACB) up-regulates the activity of VASP by phosphorylation.
  Evidence (PMID 15066263; Homo sapiens): Vertebrate Ena/VASP proteins are phosphorylated by PKA, as well as PKG, and the phosphorylation is required for full function in a number of cellular contexts
- AMPK (complex: PRKAB2, PRKAG1, PRKAA2, PRKAA1, PRKAG3, PRKAG2, PRKAB1) down-regulates VASP by phosphorylation at Ser322 (TTLPRMKsSSSVTTS), Thr278 (LARRRKAtQVGEKTP).
  Evidence (PMID 21945940; Homo sapiens): Here we show that phosphorylation of vasp by ampk occurs at a novel site, serine 322, and that phosphorylation at this site alters actin filament binding. We also show that inhibition of ampk activity results in the accumulation of vasp at cell-cell adhesions and a concomitant increase in cell-cell adhesion.
  Evidence (PMID 17082196; Homo sapiens): Pharmacological ampk inhibitors and activators and ampk mutants revealed that the kinase specifically targets residue thr-278 but not ser-157 or ser-239. Quantitative fluorescence-activated cell sorter analysis and serum response factor transcriptional reporter assays, which quantify the cellular f-/g-actin equilibrium, indicated that ampk-mediated vasp phosphorylation impaired actin stress fiber formation and altered cell morphology.
- PRKAA2 (5'-AMP-activated protein kinase catalytic subunit alpha-2) down-regulates VASP by phosphorylation at Thr278 (LARRRKAtQVGEKTP), Ser322 (TTLPRMKsSSSVTTS); acting in AMPK.
  Evidence (PMID 17082196; Homo sapiens): Pharmacological ampk inhibitors and activators and ampk mutants revealed that the kinase specifically targets residue thr-278 but not ser-157 or ser-239. Quantitative fluorescence-activated cell sorter analysis and serum response factor transcriptional reporter assays, which quantify the cellular f-/g-actin equilibrium, indicated that ampk-mediated vasp phosphorylation impaired actin stress fiber formation and altered cell morphology.
  Evidence (PMID 21945940; Homo sapiens): Here we show that phosphorylation of vasp by ampk occurs at a novel site, serine 322, and that phosphorylation at this site alters actin filament binding. We also show that inhibition of ampk activity results in the accumulation of vasp at cell-cell adhesions and a concomitant increase in cell-cell adhesion.
- PRKG1 (cGMP-dependent protein kinase 1) down-regulates VASP by phosphorylation at Thr278 (LARRRKAtQVGEKTP).
  Evidence (PMID 12576312; Homo sapiens): Vasodilator-stimulated phosphoprotein activation of serum-response element-dependent transcription occurs downstream of rhoa and is inhibited by cgmp-dependent protein kinase phosphorylation. Three phosphorylation sites have been identified in vasp: ser157, ser239, and thr278, all of which can be phosphorylated by either pka or pkg in vitro
- PRKG1 (cGMP-dependent protein kinase 1) down-regulates the activity of VASP by phosphorylation.
  Evidence (PMID 15066263; Homo sapiens): Vertebrate Ena/VASP proteins are phosphorylated by PKA, as well as PKG, and the phosphorylation is required for full function in a number of cellular contexts
- RPS6K (protein family: RPS6KA5, RPS6KA4, RPS6KA3, RPS6KA2, RPS6KA1) down-regulates VASP by phosphorylation at Thr278 (LARRRKAtQVGEKTP).
  Evidence (PMID 21423205; Homo sapiens, lung cancer cell): Rsk1 phosphorylated vasp on t278, a site regulating its binding to actin.
- RPS6KA1 (Ribosomal protein S6 kinase alpha-1) down-regulates VASP by phosphorylation at Thr278 (LARRRKAtQVGEKTP).
  Evidence (PMID 21423205; Homo sapiens, lung cancer cell): Rsk1 phosphorylated vasp on t278, a site regulating its binding to actin.
- TRIM9 (E3 ubiquitin-protein ligase TRIM9) down-regulates the quantity of VASP by ubiquitination.
  Evidence (PMID 26702829; Homo sapiens): TRIM9 ubiquitinates VASP but not Mena or EVL. Thus TRIM9 negatively regulates VASP localization to filopodia tips, whereas netrin promotes VASP tip localization.
- PRKACA (cAMP-dependent protein kinase catalytic subunit alpha) acts, with unknown effect, on VASP by phosphorylation at Ser157 (EHIERRVsNAGGPPA), Ser239 (GAKLRKVsKQEEASG), Thr278 (LARRRKAtQVGEKTP).
  Evidence (PMID 16197368; Homo sapiens): We show that, in human platelets, vasp is phosphorylated by pkc on ser157, but not ser239, in response to phorbol ester stimulation, in a manner blocked by the pkc inhibitor bim i (bisindolylmaleimide i).
  Evidence (PMID 12576312; Homo sapiens): Three phosphorylation sites have been identified in VASP: Ser157, Ser239, and Thr278, all of which can be phosphorylated by either PKA or PKG in vitro
  Evidence (PMID 8182057; in vitro): The vasodilator-stimulated phosphoprotein (VASP) is a major substrate for cAMP-dependent- (cAK) and cGMP-dependent protein kinase (cGK) in human platelets and other cardiovascular cells. three VASP phosphorylation sites are phosphorylated by cAK and cGK. Thr, Ser I, and Ser 2 correspond to Thr278, Ser157, Ser239 of the VASP protein, respectively
- PRKG1 (cGMP-dependent protein kinase 1) acts, with unknown effect, on VASP by phosphorylation at Ser157 (EHIERRVsNAGGPPA), Ser239 (GAKLRKVsKQEEASG).
  Evidence (PMID 14679200; Homo sapiens): Three phosphorylation sites have been identified in VASP: Ser157, Ser239, and Thr278, all of which can be phosphorylated by either PKA or PKG in vitro